Organism: Helicobacter pylori (strain P12)

Sub-pathway: phosphatidylethanolamine from CDP-diacylglycerol
Step 2 of 2: Phosphatidylserine decarboxylase proenzyme, gene psd (HPP12_1356), UniProt B6JNM7, EC 4.1.1.65
  a 1,2-diacyl-sn-glycero-3-phospho-L-serine + H(+) = a 1,2-diacyl-sn-glycero-3-phosphoethanolamine + CO2 [RHEA:20828]
  Cofactors: pyruvate
  Location: Cell membrane; Peripheral membrane protein
  Evidence for the pathway: by sequence model

Pathway: phosphatidylethanolamine biosynthesis (phospholipid metabolism) in Helicobacter pylori (strain P12).
